Operon: ptrB
Species: Escherichia coli K-12 MG1655
Database: RegulonDB 14.5
Location: 1926779-1928839, reverse strand
Promoter sequences: the transcription start is the capital letter

Genes in order:
1. ptrB (b1845): oligopeptidase B

Transcription units:
- ptrB, from promoter ptrBp, start -26 from ptrB, sequence tctaagcaatgactcccctgtttcgcttgcatccccggtgagttttgccacccttataagAtgtttcaaccagaaagaaca. Weak evidence.
